A glycan

## Properties
Composition: (Gal)1 (LRha)4 (*)2

The glycan described above: (Gal)1 (LRha)4 (*)2
KEGG glycan G12648

## Cross-references
GlyTouCan: G82959HY

## References
Haseley SR et al. Structural and serological characterisation of the O-antigenic polysaccharide of the lipopolysaccharide from Acinetobacter junii strain 65. Eur J Biochem 245:477-81 (1997) PMID:9151982
